Organism: Orientia tsutsugamushi (strain Boryong) (Rickettsia tsutsugamushi)

Sub-pathway: succinate from succinyl-CoA (ligase route)
Step 1 of 1: Succinate--CoA ligase [ADP-forming] subunit beta, gene sucC (OTBS_0151), UniProt A5CC52, EC 6.2.1.5
  succinyl-CoA + ADP + phosphate => succinate + ATP + CoA [RHEA:17661]
  succinyl-CoA + GDP + phosphate => GTP + succinate + CoA [RHEA:22120]
  Cofactors: Mg(2+)
  Function: Succinyl-CoA synthetase functions in the citric acid cycle (TCA), coupling the hydrolysis of succinyl-CoA to the synthesis of either ATP or GTP and thus represents the only step of substrate-level phosphorylation in the TCA. The beta subunit provides nucleotide specificity of the enzyme and binds the substrate succinate, while the binding sites for coenzyme A and phosphate are found in the alpha subunit.
  Evidence for the pathway: by sequence model

Pathway: tricarboxylic acid cycle (carbohydrate metabolism) in Orientia tsutsugamushi (strain Boryong) (Rickettsia tsutsugamushi).
